MNXR205505: reaction in the MetaNetX namespace

Reaction: NADH (MNXM10) + 3-oxohexacosanoyl-CoA (MNXM1106079) = 3(S)-Hydroxy-Hexacosenoyl Coenzyme A (MNXM1560523) + NAD(+) (MNXM8)
Not balanced or not checked.

The same reaction in each source database:
- VMH HMR_3328: Nicotinamide adenine dinucleotide + 3(S)-Hydroxy-Hexacosenoyl Coenzyme A => h + Nicotinamide adenine dinucleotide - reduced + 3-Oxohexacosyl-CoA
